Pathway figure: TXNIP: A Double-Edged Sword in Disease and Therapeutic Outlook
Paper: TXNIP: A Double-Edged Sword in Disease and Therapeutic Outlook. Min Pan, et al. Oxid Med Cell Longev. 2022;2022:7805115. PMC9017576, F1
Text mining of the figure suggests these Homo sapiens genes: TNF, TXNIP, NLRP3, CD4, CD6
Text mining of the figure suggests these Mus musculus genes: Tnf, Txnip, Nlrp3, Cd4, Cd6

Caption: The core pathway of TXNIP. TXNIP: thioredoxin-interacting protein; PRAP1: poly-ADP-ribose polymerase 1; H2O2: hydrogen peroxide; ROS: reactive oxygen species; TNF: tumor necrosis factor; ASK-1: apoptotic signal-regulated kinase 1; TRX1: thioredoxin 1; TXR2: thioredoxin 2; NLRP3: NOD-like receptor family protein 3; pro-caspase-1: pro-cysteinyl aspartate specific proteinase-1; ASC: apoptosis-associated speck-like protein.
